PET100 (SGD:S000002486)
Organism: Saccharomyces cerevisiae S288C
Type: Gene Ontology causal activity model

Annotated activities:
- PET100 acts in mitochondrial respiratory chain complex IV assembly [PMID 11498004, PMID 15507444]
- PET100 has protein carrier activity; part of chaperone-mediated protein complex assembly [PMID 15507444]
Other statements:
- PET100 (located in mitochondrial inner membrane) [PMID 11498004]
- PET100 (located in mitochondrial inner membrane) [PMID 15507444]
- PET100 (located in mitochondrion) [PMID 16823961]